A compound

[Properties]
- Formula: C6H12O6
- Exact mass: 180.0634
- Mol weight: 180.16

[Classification]
- Compounds with biological roles > Carbohydrates > Monosaccharides > Aldoses

Name of this compound: D-Altrose
KEGG compound C06464
Also called: D-altro-Hexose

[Cross-references]
- CAS: 1990-29-0
- PubChem: 8696
- ChEBI: 28385
- PDB-CCD: SHD[PDBj]
- NIKKAJI: J14.385E
